Candidate Homo sapiens genes, from OCR of the figure and alias matching: SOCS3, CCL2, TP53INP1

Caption: Schema of structure and signaling pathway of G-CSFRI and G-CSFRIV. G-CSFRI consists of an extracellular domain, a transmembrane domain and a cytoplasmic domain. The membrane-proximal region of the cytoplasmic domain has been linked to activation of Jak and Stat5. The C-terminal end of G-CSFR cytoplasmic domain contains the dileucine internalization motif and four conserved tyrosine residues. Y704 and Y744 recruit Stat3, and Y729 is a docking site for SOCS3. The dileucine internalization motif and SOCS3 could inhibit Stat5 activation. In the alternatively spliced G-CSFRIV, 87 amino acids at the C-terminal end of the cytoplasmic domain including Y729, Y744, Y764 and dileucine internalization motif are replaced by 34 amino acids of a novel sequence. In response to G-CSF, the G-CSFR forms ho-modimers and leads to rapid Jak phosphorylation and subsequently the activation of Stat3, Stat5 and SOCS3. The Stat proteins then dimerize, translocate to the nucleus and bind to specific DNA recognition sites and modulate the expression of the target genes. G-CSFRIV induces prolonged Stat5 activation, which causes an upregulation of the miR-155 host gene. miR-155 further downregulates the levels of its target genes including PU.1, GFI-1 and TP53INP1, contributing to growth and survival advantage, increased CCL2 secretion as well as defective differentiation of hematopoietic stem and progenitor cells. The Stat5 inhibitor and shmiR-155 may abrogate G-CSFRIV–mediated Stat5/miR-155/miR-155-targets pathway.
Paper: miR-155 Is Associated with the Leukemogenic Potential of the Class IV Granulocyte Colony-Stimulating Factor Receptor in CD34+ Progenitor Cells. HaiJiao Zhang, et al. Mol Med. 2014;20(1):736-746. PMC4398671, F8
Pathway figure: Schema of structure and signaling pathway of G-CSFRI and G-CSFRIV
